prednisolone acetate
Mus musculus, Comparative Toxicogenomics Database, MeSH C009935

Effects on cell and tissue processes:
- prednisolone acetate promotes the reaction [INS protein results in increased establishment of protein localization to plasma membrane], in 3T3-L1 Cells (PMID 30591588)
- prednisolone acetate promotes the reaction [[INS protein results in increased establishment of protein localization to plasma membrane] which affects the localization of SLC2A4 protein], in 3T3-L1 Cells (PMID 30591588)
